Tremor
Organism: Homo sapiens
Source: DisGeNet, disease

Members (9):
- ACHE, ADORA2A, ADRB2, ATP7A, CHRM4, CYP2D6, HTR1A, SCN8A, TRH